Self-assembly, structural transformation, and targeting of intracellular bacterial action of the designed peptide nanoassemblies
Enzyme-responsive peptide dendron nanoassemblies for targeting and eliminating intracellular drug-resistant bacteria. Qi Tang, et al. Nat Commun. 2026;17(NA). PMC13247212, F1

a Under physiological conditions, peptides self-assemble into nanoparticles, which subsequently interact with receptors on the cell membrane through receptor-ligand recognition, inducing the transformation of the nanoparticles into nanofibers. Upon enzymatic cleavage by bacteria-secreted enzymes, these nanofibers revert to nanoparticles, facilitating cellular uptake. b After cellular uptake of the peptide nanoparticles into the cells, they specifically target intracellular MRSA and induce bacterial cell death via a physical membrane disruption mechanism. Additionally, they further regulate the ferroptosis pathway in macrophages to help the cells resist damage and oxidative stress. SplB: serine protease-like B protease; ROS: reactive oxygen species; LTA: lipoteichoic acid; PGN: peptidoglycan; CM: cytoplasmic membrane

Possible Homo sapiens genes, matched automatically to the figure's text: LTA, SPIB, GPX4, ACSL4
Possible Mus musculus genes, matched automatically to the figure's text: Lta, Cm, Spib, Gpx4, Acsl4
